Pathway figure: Evolutionary chart of human molecular pathway of WNT signaling
Paper: Distinct Traits of Structural and Regulatory Evolutional Conservation of Human Genes with Specific Focus on Major Cancer Molecular Pathways. Galina Zakharova, et al. Cells. 2023 May;12(9). PMC10177184, F9
Possible Homo sapiens genes, matched automatically to the figure's text: FRZB, WIF1, RAC1, RHOA, LRP5, APC, GSK3B, MMP7, PPARD, NRCAM, CLDN1, ENC1, MT-CO2, CCND1

Caption: Evolutionary chart of human molecular pathway of WNT signaling. Blue color intensity reflects NGREAGG value, size of nodes is proportionate to averaged dN/dS score. Where dN/dS information is missing, a node is given in rhombic shape. Nodes where no NGREAGG values are available are shown in yellow. A number in brackets stands if the node has the same name but a different number of molecular participants in different pathways under analysis
